Pathway: malonyl-CoA biosynthesis
Organism: Chlamydia trachomatis serovar D (strain ATCC VR-885 / DSM 19411 / UW-3/Cx)

Class: Lipid metabolism

Sub-pathway: malonyl-CoA from acetyl-CoA
Step 1 of 1: Acetyl-coenzyme A carboxylase carboxyl transferase subunit alpha, gene accA (CT_265), UniProt O84267, EC 2.1.3.15
  N(6)-carboxybiotinyl-L-lysyl-[protein] + acetyl-CoA = N(6)-biotinyl-L-lysyl-[protein] + malonyl-CoA [RHEA:54728]
  Location: Cytoplasm
  Evidence for the pathway: by sequence model
